MNXR172300: reaction in the MetaNetX namespace

Reaction: Reduced 3-(4,5-Dimethylthiazolyl)-2,5-diphenyltetrazolium bromide + pyruvate = 3-(4,5-Dimethylthiazolyl)-2,5-diphenyltetrazolium bromide + (S)-lactate
Not balanced or not checked.
Compounds:
- Reduced 3-(4,5-Dimethylthiazolyl)-2,5-diphenyltetrazolium bromide (MNXM1099750; sabiorkM:30242)
- pyruvate (MNXM23; chebi:15361), C3H3O3, charge -1, SMILES CC(=O)C(=O)[O-]
- 3-(4,5-Dimethylthiazolyl)-2,5-diphenyltetrazolium bromide (MNXM1099751; sabiorkM:30243)
- (S)-lactate (MNXM1371363; chebi:16651), C3H5O3, charge -1, SMILES C[C@H](O)C(=O)[O-]
EC numbers: 1.1

The same reaction in each source database:
- SABIO-RK 14436: L-Lactate + 3-(4,5-Dimethylthiazolyl)-2,5-diphenyltetrazolium bromide = Pyruvate + Reduced 3-(4,5-Dimethylthiazolyl)-2,5-diphenyltetrazolium bromide
